rno-miR-181d-5p
Rattus norvegicus, miRTarBase

Content: experimentally tested microRNA to target interactions; genes are those of the organism named

Repressed targets with strong evidence (1):
- Nfia (nuclear factor I/A): Luciferase reporter assay, Western blotting, qRT-PCR (site ACAAAAUGAUUCACACGAAUGUG); PMID 36254157
